# Testicular Neoplasms
Organism: Homo sapiens
Source: DisGeNet, disease

Members (8):
- ATF7IP, BAP1, DMRT1, ERCC1, ERCC4, KIT, KITLG, STK11